Kinetic measurements of one enzymatic reaction
Homo sapiens: 3alpha-hydroxysteroid dehydrogenase (B-specific) (EC 1.1.1.50), AKR1C4 (P17516). Source: Structural and functional comparison of two human liver dihydrodiol dehydrogenases associated with 3 alpha-hydroxysteroid dehydrogenase activity (PMID 1554355).
  - forward direction; tissue liver; rate law Michaelis-Menten; pH 7.4, 25 °C; concentration(NADP+) 0.00025 M, kcat 0.008333 s^-1, concentration(Ursodiol) 5e-06 M

Reaction: NADP+ + Ursodiol <-> H+ + NADPH + 7alpha,12alpha-dihydroxy-5beta-cholan-3-one-24-oic acid (SABIO-RK)
MetaNetX Reaction: MNXR130225